Pyruvate kinase 2 (PYK2, YOR347C, UniProt P52489); also called PK 2

Organism: Saccharomyces cerevisiae S288C
EC: 2.7.1.40
General function: Involved in magnesium ion binding
Specific function: May be used by cells under conditions in which the level of glycolytic flux is very low

Pathways
Ethanol fermentation (PW002448); Pyruvate metabolism (PW002447); Glycolysis / Gluconeogenesis (ec00010); Purine metabolism (ec00230); Pyruvate metabolism (ec00620)

Metabolites
Adenosine triphosphate; Pyruvic acid; Phosphoenolpyruvic acid; hydron; ADP

Gene Ontology
Function: cation binding; metal ion binding; kinase activity; magnesium ion binding; catalytic activity; transferase activity; alkali metal ion binding; potassium ion binding; transferase activity, transferring phosphorus-containing groups; pyruvate kinase activity; binding; ion binding
Process: small molecule metabolic process; alcohol metabolic process; monosaccharide metabolic process; hexose metabolic process; glucose metabolic process; glucose catabolic process; glycolysis; metabolic process

References
PMID 8948102, PMID 9169874, PMID 9139918, PMID 14562106